VEGFA
Organism: Homo sapiens

Complexes listed under this subunit:
VEGFA, KDR [PDB; PDB:3v2a]
VEGFA x2, LCN1 x2 [PDB; PDB:4qaf]
VEGFA x2, FLT1 x2 [PDB, hu.MAP2; PDB:1flt, PDB:1qty, PDB:5t89]
Vascular endothelial growth factor A complex: VEGFA x2 [ComplexPortal, PDB; PMID 24332926, 14755292, 19658168; PDB:6v7k, PDB:1kat, PDB:3s1k, PDB:5fv1, PDB:1vpp, PDB:6zcd, PDB:1mkg, PDB:6t9d]